SSTR4 (Homo sapiens): relations recorded in Comparative Toxicogenomics Database
This database curates links between chemicals and genes. Its gene-to-gene pairs are inferred by rule, often only because both genes are linked to the same chemical, so the cited papers may not show a direct effect.

SSTR4 is affected by CGP 52608 [PMID 28238834]; Resveratrol [PMID 23557933]; benzo[a]pyrene [PMID 27901495]; bisphenol A [PMID 31601247]; diazinon [PMID 22964155]; pasireotide; propanal [PMID 26079696]; somatostatin [PMID 18575731]; valproic acid [PMID 29154799].
SSTR4 is in a complex with RORA.